MIR485: innate immunity interactions
Curated in InnateDB. Organism: Homo sapiens.

MIR485 interacts with DDX58 (transcriptional regulation; MIR485 rna). fluorescence technology, epithelial cell, embryonic kidney cell line, PMID 26645583